# Bpro_5165 regulon

Organism: Polaromonas sp. JS666
Source: RegPrecise 3
Regulator type: Transcription factor
Size: 2 genes in 1 operons
Method: comparative genomics reconstruction; positions are relative to the first gene's start codon

Regulated operons:
Operon COG1573-cog3189
  Site: TTGTGGTGCA-(14)-CTTTGATGCT at -172 (score 6.7)
  COG1573 (Bpro_5163): Uracil-DNA glycosylase superfamily protein
  cog3189 (Bpro_5164): Uncharacterized conserved protein

Regulator family: GntR/MocR
Regulator locus tag: Bpro_5165
Regulog: Bpro_5165 - Comamonadaceae
